Regulated entity: UGT1A10
Type: protein
Organism: Homo sapiens
Identifier: Q9HAW8
Protein name: UDP-glucuronosyltransferase 1A10

Curated causal relations that act on it:
- CDX2 (Homeobox protein CDX-2) increases the expression of UGT1A10 by transcriptional regulation.
  Evidence (PMID 15044625; Homo sapiens, CACO-2 cell): Using gel shift and functional assays, HNF1alpha was demonstrated to bind to and activate the UGT1A8, -1A9, and -1A10 promoters. In contrast, Cdx2 bound to and activated the UGT1A8 and -1A10 promoters but could not activate the UGT1A9 promoter.
- HNF1A (Hepatocyte nuclear factor 1-alpha) increases the expression of UGT1A10 by transcriptional regulation.
  Evidence (PMID 15044625; Homo sapiens, CACO-2 cell): Using gel shift and functional assays, HNF1alpha was demonstrated to bind to and activate the UGT1A8, -1A9, and -1A10 promoters. In contrast, Cdx2 bound to and activated the UGT1A8 and -1A10 promoters but could not activate the UGT1A9 promoter.